Reaction: 7alpha-hydroxyandrost-4-ene-3,17-dione + [Oxidized NADPH---hemoprotein reductase] + H2O = [Reduced NADPH---hemoprotein reductase] + androst-4-ene-3,17-dione + O2
Not balanced or not checked.
Compounds:
- 7alpha-hydroxyandrost-4-ene-3,17-dione (MNXM6138; chebi:27768), C19H26O3, charge 0, SMILES C[C@]12CCC(=O)C=C1C[C@@H](O)[C@@H]1[C@@H]2CC[C@]2(C)C(=O)CC[C@@H]12
- [Oxidized NADPH---hemoprotein reductase] (MNXM729103; keggC:C03161)
- H2O (WATER; mnx:WATER), H2O, charge 0, SMILES [H]O[H]
- [Reduced NADPH---hemoprotein reductase] (MNXM728239; keggC:C03024)
- androst-4-ene-3,17-dione (MNXM730402; chebi:16422), C19H26O2, charge 0, SMILES C[C@]12CCC(=O)C=C1CC[C@@H]1[C@@H]2CC[C@]2(C)C(=O)CC[C@@H]12
- O2 (MNXM735438; chebi:15379), O2, charge 0, SMILES O=O

The same reaction in each source database:
- KEGG: Androstenedione + [Reduced NADPH---hemoprotein reductase] + Oxygen <=> 7alpha-Hydroxyandrost-4-ene-3,17-dione + [Oxidized NADPH---hemoprotein reductase] + H2O

Names: androstenedione,NADPH---hemoprotein reductase:oxygen oxidoreductase (7alpha-hydroxylating); unspecific monooxygenase
EC numbers: 1.14.14.1 (unspecific monooxygenase)
Source identifiers: KEGG R01842
MetaNetX MNXR147447
